BRICHOS domain containing
Organism: Homo sapiens
Source: HGNC, mainclass

Members (11):
1. BRICD5, CNMD, GKN1, GKN2, GKN3P, ITM2A, ITM2B, ITM2C, OAF, SFTPC, TNMD